MNXR194580: reaction in the MetaNetX namespace

Reaction: IC-asc-C7-CoA + O2 = IC-asc-DeltaC7-CoA + H2O2
Mass and charge balanced.

The same reaction in each source database:
- Rhea 66232: IC-asc-C7-CoA + O2 = IC-asc-DeltaC7-CoA + H2O2
